Ras-related protein Rab-3C
KEGG ortholog K07883
Symbol: RAB3C

Functional classification:
KEGG Orthology (KO) > Brite Hierarchies > Protein families: genetic information processing > Membrane trafficking
KEGG Orthology (KO) > Brite Hierarchies > Protein families: signaling and cellular processes > GTP-binding proteins
Membrane trafficking > Exocytosis > Small GTPases and associated proteins > Rab GTPases
GTP-binding proteins > Small (monomeric) G-proteins > Rab Family > Rab3/27 [OT]

Genes in model organisms:
Homo sapiens (human): RAB3C
Mus musculus (house mouse): Rab3c
Drosophila melanogaster (fruit fly): Rab3
Caenorhabditis elegans (nematode): rab-3
Rattus norvegicus (rat): Rab3c
Danio rerio (zebrafish): rab3c

References:
Schonn JS et al. Rab3 proteins involved in vesicle biogenesis and priming in embryonic mouse chromaffin cells. Traffic 11:1415-28 (2010) doi:10.1111/j.1600-0854.2010.01107.x
